# ADP-ribosylation
Organism: Homo sapiens
Source: UniProt keyword, keyword

Members (127):
- AHR, APLF, AXIN1, AXIN2, BLZF1, BUB3, CASC3, CCNT1, CENPA, CENPB, CGAS, CHFR, CTBP1, DEFA1B, DEK, DES, DNASE1L3, EEF2, EIF2AK3, ERN1, GAPDH, GLP1R, GLUD1, GLUD2, GNA11, GNA14, GNA15, GNAI1, GNAI2, GNAI3, GNAL, GNAO1, GNAQ, GNAS, GNAT1, GNAT2, GNAZ, GOLGA1, GSK3B, H1-0, H1-2, H1-4, H2BC11, H2BC12, H2BC12L, H2BC13, H2BC14, H2BC15, H2BC17, H2BC18
- H2BC21, H2BC26, H2BC3, H2BC5, H2BC7, H2BC9, H3-3A, H3-4, H3-5, H3-7, H3C11, H3C15, HEPACAM2, HMGA1, HMGB1, HMGN1, HMGN2, HMGN4, HNRNPU, HPF1, ITGA7, KDM2A, KDM4D, KPNB1, NELFE, NFAT5, NLRP3, NPM1, NUMA1, P2RX7, PARP1, PARP10, PARP11, PARP12, PARP14, PARP16, PARP2, PARP3, PARP6, PARP8, PARP9, RAC2, RAP1B, RAP1BL, RHOA, RHOB, RHOC, RHOG, RPA1, RPL24
- RPS27A, RPS3A, RPS6, SMAD3, SMARCC2, SNAI1, SRY, STAT1, STAT6, SUPT16H, TAF15, TERF1, THRAP3, TIPARP, TMA16, TMA7, TNKS, TNKS1BP1, TNKS2, TRIM28, UBA52, UBB, UBC, XRCC5, XRCC6, YY1, ZNF432